voltage gated
Organism: Homo sapiens
Source: Almen2009, functional category of intercellular communication
Parent category: ion channel

Members (120):
- CACNA1C, CACNA1D, CACNA1E, CACNA1F, CACNA1G, CACNA1H, CACNA1S, CATSPER1, CATSPER3, CATSPER4, CNGA1, CNGA2, CNGA4, CNGB1, CNGB3, HCN1, HCN2, HCN3, HCN4, ITPR1, ITPR2, KCNA10, KCNA2, KCNA3, KCNA4, KCNA5, KCNA6, KCNA7, KCNB1, KCNB2, KCNC2, KCNC3, KCNC4, KCND1, KCND3, KCNF1, KCNG1, KCNG3, KCNG4, KCNH1, KCNH2, KCNH3, KCNH4, KCNH5, KCNH6, KCNH7, KCNH8, KCNJ1, KCNJ10, KCNJ11
- KCNJ12, KCNJ13, KCNJ14, KCNJ15, KCNJ2, KCNJ3, KCNJ4, KCNJ5, KCNJ6, KCNJ8, KCNJ9, KCNK1, KCNK10, KCNK12, KCNK13, KCNK15, KCNK16, KCNK18, KCNK2, KCNK3, KCNK4, KCNK5, KCNK6, KCNK7, KCNK9, KCNMA1, KCNN1, KCNN3, KCNN4, KCNQ1, KCNQ3, KCNQ4, KCNS1, KCNS2, KCNS3, KCNT2, KCNU1, KCNV1, KCNV2, MCOLN1, MCOLN2, MCOLN3, PKD2, PKD2L1, PKD2L2, RYR3, SCN11A, SCN1A, SCN2A, SCN3A
- SCN4A, SCN5A, SCN7A, SCN8A, TPCN2, TRPA1, TRPC1, TRPC4, TRPC5, TRPC6, TRPC7, TRPM3, TRPM5, TRPM7, TRPM8, TRPV2, TRPV3, TRPV4, TRPV5, TRPV6